# phosphoenolpyruvate/phosphate translocator (PPT) (phosphoenolpyruvate/phosphate translocator 1, PPT1, UniProt Q8RXN3)

Organism: Arabidopsis thaliana

## Transport
Phosphoenolpyruvic acid: Cytosol => Chloroplast; Phosphate: Cytosol <= Chloroplast (Active)

## Function
Phosphoenolpyruvate/phosphate translocator (PPT) is an antiporter that imports phosphoenolpyruvate from the cytosol into the chloroplast for use in the shikimate pathway and exports phosphate. In Arabidopsis thaliana, it is encoded by two genes (PPT1, PPT2) that are expressed differentially.